Principal pathways of carbon metabolism
Organism: Saccharomyces cerevisiae. WikiPathways WP112.
Classified as: lipid hormone signaling pathway

Based on Glycolysis and Gluconeogenesis Pathways at SGD and on Kruckeberg, AL and Dickinson, JR (2004) Carbon Metabolism in The Metabolism and Molecular Physiology of Saccharomyces cerevisiae, Dickinson, JR and Schweizer, M, eds, CRC Press.

Interactions:
- Glucose -> Glucose-6-phosphate (catalysed by (GLK1, HXK1, HXK2))
- Glucose-6-phosphate -> D-6-Phospho-glucono-delta-lactone (catalysed by ZWF1)
- Glucose-6-phosphate -> Fructose-6-phosphate (catalysed by PGI1)
- D-6-Phospho-glucono-delta-lactone -> 6-Phosphogluconate (catalysed by (SOL3, SOL4))
- 6-Phosphogluconate -> Ribulose-5-phosphate (catalysed by (GND1, GND2))
- Ribulose-5-phosphate <-> Xylulose-5-phosphate (catalysed by RPE1)
- Xylulose-5-phosphate <-> Glyceraldehyde- 3-phosphate (catalysed by (TKL2, TKL1))
- Glyceraldehyde- 3-phosphate <-> (Phosphate, Dihydroxyacetone) (catalysed by TPI1)
- Glyceraldehyde- 3-phosphate <-> Fructose-6-phosphate (catalysed by TAL1)
- (Phosphate, Dihydroxyacetone) -> Glycerol 3-phosphate (catalysed by (GPD2, GPD1))
- Glycerol 3-phosphate -> (Phosphate, Dihydroxyacetone) (catalysed by GUT2)
- Glycerol 3-phosphate -> Glycerol (catalysed by (HOR2 (GPP2), RHR2 (GPP1)))
- Glycerol -> Glycerol 3-phosphate (catalysed by GUT1)
- Fructose-6-phosphate <-> Erythrose-4-phosphate (catalysed by (TKL2, TKL1))
- Fructose-6-phosphate -> Glucose-6-phosphate (catalysed by PGI1)
- Fructose-6-phosphate -> Fructose 1,6-bisphosphate (catalysed by (PFK1, PFK2))
- Fructose 1,6-bisphosphate -> Fructose-6-phosphate
- Fructose 1,6-bisphosphate -> TPI1 (catalysed by FBA1)
- TPI1 -> Fructose 1,6-bisphosphate (catalysed by FBA1)
- TPI1 -> 1,3-Bisphosphoglycerate (catalysed by (TDH1, TDH3, TDH2))
- 1,3-Bisphosphoglycerate -> TPI1 (catalysed by (TDH1, TDH3, TDH2))
- 1,3-Bisphosphoglycerate -> 3-Phosphoglycerate (catalysed by PGK1)
- 3-Phosphoglycerate -> 1,3-Bisphosphoglycerate (catalysed by PGK1)
- 3-Phosphoglycerate -> 2-Phosphoglycerate (catalysed by GPM1)
- 2-Phosphoglycerate -> 3-Phosphoglycerate (catalysed by GPM1)
- 2-Phosphoglycerate -> Phosphoenolpyruvate (catalysed by (ENO2, ENO1))
- Phosphoenolpyruvate -> 2-Phosphoglycerate (catalysed by (ENO2, ENO1))
- Phosphoenolpyruvate -> Pyruvate (catalysed by (CDC19, PYK2))
- Pyruvate -> Acetaldehyde (catalysed by (PDC5, PDC6, PDC1))
- Pyruvate -> Oxaloacetate (catalysed by (PYC1, PYC2))
- Pyruvate is linked to Pyruvate
- Acetaldehyde <-> Ethanol (catalysed by (ADH1, ADH5, ADH2))
- Acetaldehyde is linked to Acetaldehyde
- Acetaldehyde -> Acetate (catalysed by ALD6)
- Ethanol is linked to Ethanol
- Acetaldehyde <-> Ethanol (catalysed by (ADH4 (mt), ADH3 (mt)))
- Acetaldehyde -> Acetate (catalysed by ALD4 (mt))
- Acetate -> Acetyl-CoA (catalysed by ACS1 (mt))
- Acetate is linked to Acetate
- Acetate -> Acetyl-CoA (catalysed by ACS2)
- Acetyl-CoA is linked to Acetyl-CoA
- Oxaloacetate -> Phosphoenolpyruvate (catalysed by PCK1)
- Oxaloacetate is linked to Oxaloacetate
- Oxaloacetate -> Citrate (also taking part, side not shown in the drawing: Acetyl-CoA; catalysed by (CIT3, CIT1, CIT2))
- Citrate -> Isocitrate (catalysed by (ACO2, ACO1))
- Isocitrate -> Glyoxylate + Succinate (catalysed by ICL1)
- Isocitrate -> alpha-ketoglutarate (catalysed by (IDP1, IDH2, IDP2, IDH1))
- Glyoxylate -> Malate (also taking part, side not shown in the drawing: Acetyl-CoA; catalysed by DAL7:MLS1 complex)
- Malate is linked to Malate
- Malate -> Pyruvate (catalysed by MAE1)
- Malate <-> Oxaloacetate (catalysed by MDH1)
- Malate <-> Oxaloacetate (catalysed by (MDH3, MDH2))
- Pyruvate -> Acetyl-CoA (catalysed by LPD1:PDX1:LAT1:PDB1:PDA1 complex)
- alpha-ketoglutarate -> Succinyl-CoA (catalysed by (LPD1, KGD2, KGD1))
- Succinyl-CoA -> Succinate (catalysed by (LSC1, LSC2))
- Succinate -> Fumarate (catalysed by (SDH4, SDH3, SDH2, SDH1))
- Fumarate -> Malate (catalysed by FUM1)
- D-Ribose-5-Phosphate <-> Ribulose-5-phosphate (catalysed by RKI1)
- D-Ribose-5-Phosphate <-> Sedoheptulose-7-phosphate (catalysed by (TKL2, TKL1))
- Sedoheptulose-7-phosphate <-> Erythrose-4-phosphate (catalysed by TAL1)
- Glyceraldehyde-3-phosphate <-> Xylulose-5-phosphate (catalysed by (TKL2, TKL1))
- FBP1 catalyses FBP1

Genes and proteins (79): FBP1, PFK1, PGI1, PCK1, ACS2, GND1, TKL2, GND2, ADH1, GLK1, PYC1, FBA1, SOL3, MDH3, GPD2, CDC19, GPP2, PDC5, PYC2, PGK1, RKI1, GPM1, TKL1, ENO2, HXK1, TDH1, PDC6, ALD6, ACS1, ADH4, RPE1, GPP1, ZWF1, GPD1, TDH3, PDC1, GUT1, SOL4, TAL1, ADH5, MDH2, ADH2, TDH2, ENO1, PFK2, HXK2, ALD4, GUT2, ADH3, TPI1, PYK2, CIT3, SDH4, LPD1, CIT1, SDH3, SDH2, IDP1, SDH1, LSC1, MDH1, LSC2, IDH2, FUM1, IDP2, PDX1, ACO2, LAT1, PDB1, MAE1, CIT2, PDA1, DAL7, KGD2, KGD1, IDH1, ICL1, MLS1, ACO1

Metabolites: 2-Phosphoglycerate, Fructose 1,6-bisphosphate, Glucose-6-phosphate, Glyceraldehyde-3-phosphate, D-6-Phospho-glucono-delta-lactone, Acetate, Oxaloacetate, Glucose, Phosphoenolpyruvate, Acetaldehyde, Ethanol, Glycerol 3-phosphate, Acetyl-CoA, Phosphate, 3-Phosphoglycerate, D-Ribose-5-Phosphate, Fructose-6-phosphate, 6-Phosphogluconate, Glycerol, Dihydroxyacetone, Erythrose-4-phosphate, Ribulose-5-phosphate, Malate, Glyceraldehyde- 3-phosphate, Pyruvate, Sedoheptulose-7-phosphate, 1,3-Bisphosphoglycerate, Xylulose-5-phosphate, Isocitrate, Fumarate, Glyoxylate, alpha-ketoglutarate, Succinate, Succinyl-CoA, Citrate

Diagram labels: Glycolysis; Gluconeogenesis; Other Pathways of Carbon Metabolism; [NOTE: TKL1, TKL2, Glyceraldehyde-3-phosphate, Fructose-6-phosphate, and Xylulose-5-phosphate are duplicated for clarity, but are part of the same cytoplasmic pool.]; Cytoplasm; Mitochondrion
References:
- ARTHUR L. KRUCKEBERG et al. (2004) Metabolism and Molecular Physiology of Saccharomyces Cerevisiae https://doi.org/10.1201/9780203503867. DOI 10.1201/9780203503867